2-methylcitrate synthase (prpC, UniProt P31660)

Organism: Escherichia coli K-12
EC: 2.3.3.5
Copies in the complex: 2

Function
Involved in transferase activity, transferring acyl groups, acyl groups converted into alkyl on transfer. Catalyzes the synthesis of 2-methylcitrate from propionyl-CoA and oxaloacetate. Also catalyzes the condensation of oxaloacetate with acetyl-CoA but with a lower specificity.

Reactions catalysed
Propionyl-CoA + Water + Oxalacetic acid => Coenzyme A + Hydrogen Ion + 2-Methylcitric acid